Organism: Pseudomonas aeruginosa PAO1
Location: Periplasmic
General function: choline transport, transport, glycine betaine catabolic process, amino-acid betaine transport, choline catabolic process, glycine betaine transport, choline catabolic process, glycine betaine transport, carnitine transmembrane transport
Specific function: choline binding, transporter activity, amine transmembrane transporter activity

Protein: CbcX (cbcX, PA5378)